Butanoate metabolism in an organism that the file does not name
Subsystem of Published model mus_musculus, a genome-scale metabolic model of an organism that the file does not name. It holds 10 reactions.
The model file names no subsystems; reactions are grouped by the subsystem or pathway that their identifiers have in BiGG, VMH, KEGG or MetaCyc, so a group may be only a fragment of its pathway.

1. Butanoate:CoA ligase (AMP-forming) (R01176_mt)
   ATP_mt + CoA_mt + Butanoic acid_mt → Pyrophosphate_mt + AMP_mt + Butanoyl-CoA_mt  (mitochondria)

2. Acetoacetate:CoA ligase (AMP-forming) (R01357_mt)
   ATP_mt [mitochondria] + CoA_mt [mitochondria] + Acetoacetate_mt [cytosol] → Pyrophosphate_mt [mitochondria] + AMP_mt [mitochondria] + Acetoacetyl-CoA_mt [mitochondria]

3. 2-Hydroxyglutarate:(acceptor) 2-oxidoreductase (R03534_mt)
   2-Oxoglutarate_mt [cytosol] + FADH2_mt [mitochondria] → FAD_mt [mitochondria] + 2-Hydroxyglutarate_mt [mitochondria]

4. rxn02527 (R03544)
   NADH + H+ + Butanal ⇌ 1-Butanol  (cytosol)

5. rxn02528 (R03545)
   NADPH + H+ + Butanal ⇌ 1-Butanol  (cytosol)

6. R04254 (R04254_mt)
   (R)-3-Hydroxybutanoyl-CoA_mt ⇌ Poly-beta-hydroxybutyrate_mt  (mitochondria)

7. R04254
   (R)-3-Hydroxybutanoyl-CoA ⇌ Poly-beta-hydroxybutyrate  (cytosol)

8. rxn06858 (R05118)
   H2O + Poly-beta-hydroxybutyrate ⇌ (R)-3-((R)-3-Hydroxybutanoyloxy)butanoate + ((R)-3-Hydroxybutanoyl)(n-2)  (cytosol)

9. 3-Butyn-1-al:NAD+ oxidoreductase (R05119_mt)
   H2O_mt [cytosol] + NAD+_mt [mitochondria] + 3-Butyn-1-al_mt [mitochondria] → NADH_mt [cytosol] + 3-Butynoate_mt [mitochondria]

10. 3-Butyn-1-al:NAD+ oxidoreductase (R05119)
   H2O + 3-Butyn-1-al → NADH + 3-Butynoate  (cytosol)